Pathway figure: Toll-like receptor-mediated actions
Paper: Solving the puzzle: What is behind our forefathers’ anti-inflammatory remedies?. Javier Rodríguez Villanueva, et al. J Intercult Ethnopharmacol. 2017 Jan-Mar;6(1):128-143. PMC5289082, F5
Text mining of the figure suggests these Homo sapiens genes: MYD88, TRAF3, TRAF6, IRF3, PDK1

Caption: Toll-like receptor-mediated actions. Zanthoxylum myriacanthum var. pubescens demonstrates suppresses the expression of TLR4 in LPS-activated cells. Polygala sabulosa inhibits the activation of TLR4 by LPS. Tripterygium wilfordii affects the expression of TRAF-6, which is downstream to the MyD88 signaling pathway, and Xanthium strumarium blocks PDK1 and Akt kinase activity, inhibiting the formation of the PDK1/Akt complex. Adapted from Liao et al., 2013 and Hossen et al., 2016
